Glycerol degradation via glycerol kinase pathway in Shewanella frigidimarina (strain NCIMB 400)

Class: Polyol metabolism

Sub-pathway: sn-glycerol 3-phosphate from glycerol
Step 1 of 1: Glycerol kinase, gene glpK (Sfri_3815), UniProt Q07WH4, EC 2.7.1.30
  glycerol + ATP = sn-glycerol 3-phosphate + ADP + H(+) [RHEA:21644]
  Regulation: Inhibited by fructose 1,6-bisphosphate (FBP).
  Function: Key enzyme in the regulation of glycerol uptake and metabolism. Catalyzes the phosphorylation of glycerol to yield sn-glycerol 3-phosphate.
  Evidence for the pathway: by sequence model
